alpha-Erythroidine
KEGG compound C06531

[Properties]
  Formula: C16H19NO3
  Exact mass: 273.1365
  Mol weight: 273.33

[Classification]
  Phytochemical compounds > Alkaloids > Alkaloids derived from tyrosine > Isoquinoline alkaloids

[Cross-references]
  CAS: 466-80-8
  PubChem: 8761
  KNApSAcK: C00001853
  NIKKAJI: J5.900E
